MNXR196096: R07945

Reaction: 1,7-Dimethyluric acid = 1,7-dimethylxanthine
Not balanced or not checked.
Compounds:
- 1,7-Dimethyluric acid (MNXM1370487; seedM:cpd15072), C7H8N4O3, charge 0, SMILES CN1C(=O)N=C2NC(=O)N(C)C2=C1O
- 1,7-dimethylxanthine (MNXM758; chebi:25858), C7H8N4O2, charge 0, SMILES CN1C=NC2=C1C(=O)N(C)C(=O)N2
EC numbers: 1.14.14.1 (unspecific monooxygenase)

The same reaction in each source database:
- ModelSEED rxn07735 (R07945): Paraxanthine = 1,7-Dimethyluric acid
